cyp1d1 (ZFIN:ZDB-GENE-041114-179)
GO-CAM causal activity model. Organism: Danio rerio.

Annotated activities:
- cyp1d1 has testosterone 6-beta-hydroxylase activity [PMID 26231923]